Pathway figure: Central role of TORC1 signalling pathway and importance of wild alleles for yeast nitrogen consumption
Paper: Disentangling the genetic bases of Saccharomyces cerevisiae nitrogen consumption and adaptation to low nitrogen environments in wine fermentation. Eduardo I. Kessi-Pérez, et al. Biol Res. 2020;53:2. PMC6950849, Fig. 1
Automatic matches of the figure's words to Homo sapiens gene names (unchecked): AN, GIN1, NPR1, GEN1, EIF2A

Caption: Central role of TORC1 signalling pathway and importance of wild alleles for yeast nitrogen consumption. The proteins encoded by nitrogen-associated genes identified in the studies summarized in this review are highlighted in colour (green or red). Among them, proteins encoded by genes for which wild alleles cause higher consumption levels for some nitrogen sources are highlighted in red, while the rest are in green
